Organism: Spiroplasma citri

Sub-pathway: CTP from UDP
Step 2 of 2: CTP synthase, gene pyrG, UniProt P52200, EC 6.3.4.2
  UTP + L-glutamine + ATP + H2O = CTP + L-glutamate + ADP + phosphate + 2 H(+) [RHEA:26426]
  L-glutamine + H2O = L-glutamate + NH4(+) [RHEA:15889]
  UTP + NH4(+) + ATP = CTP + ADP + phosphate + 2 H(+) [RHEA:16597]
  Regulation: Allosterically activated by GTP, when glutamine is the substrate; GTP has no effect on the reaction when ammonia is the substrate. The allosteric effector GTP functions by stabilizing the protein conformation that binds the tetrahedral intermediate(s) formed during glutamine hydrolysis. Inhibited by the product CTP, via allosteric rather than competitive inhibition.
  Function: Catalyzes the ATP-dependent amination of UTP to CTP with either L-glutamine or ammonia as the source of nitrogen. Regulates intracellular CTP levels through interactions with the four ribonucleotide triphosphates.
  Evidence for the pathway: by sequence model

Pathway: CTP biosynthesis via de novo pathway (pyrimidine metabolism) in Spiroplasma citri.
